Relations of Homo sapiens OMP in Comparative Toxicogenomics Database, through Pathway Commons
Pathway Commons computed the links between genes from records about chemicals. Many just mean that two genes share a chemical or a treatment in the cited papers.

OMP is affected by Arsenic [PMID 25304211]; CGP 52608 [PMID 28238834]; benzo[a]pyrene [PMID 27901495]; carmustine [PMID 15980968]; crocidolite asbestos [PMID 17331233]; hydrogen peroxide [PMID 20044591]; methotrexate [PMID 24449571]; urethane [PMID 28818685].
OMP is in a complex with RORA.